Candidate Homo sapiens genes, from OCR of the figure and alias matching: PINK1, BCL2, HDAC6

Caption: The mitochondrial protection and oxidative stress suppression provided by GLP-1 RAs through PINK1/Parkin-mediated mitophagy and ERK1/2-HDAC6 signaling. The figure showed that GLP-1RA can inhibit PIN1/Parkin accumulation on the damaged mitochondria and prevent subsequent ubiquitin clearance and RGC death. What’s more, binding of GLP-1RA to RGC activates cAMP/PKA/ERK1/2 pathway, which further inhibit anti-apoptic gene expression, apoptosis and autophagy through different molecular pathway
Paper: Unlocking the potential of GLP-1 receptor agonists in ocular therapeutics: from molecular pathways to clinical impact. Zhixuan Xie, et al. Front Pharmacol. 2025;16(NA). PMC12328412, F3
Pathway figure: Mitochondrial protection and oxidative stress suppression provided by GLP-1 RAs through PINK1/Parkin-mediated mitophagy and ERK1/2-HDAC6 signaling
